# UDP-alpha-D-glucose:enterobactin 5'-C-beta-D-glucosyltransferase (configuration-inverting)
KEGG reaction R12469

## Equation
UDP-glucose + Enterochelin <=> UDP + Monoglucosyl-enterobactin

## Compounds
* UDP (C00015, C9H14N2O12P2)
* UDP-glucose (C00029, C15H24N2O17P2)
* Enterochelin (C05821, C30H27N3O15)
* Monoglucosyl-enterobactin (C22180)

## Enzymes
* enterobactin C-glucosyltransferase (EC 2.4.1.369)

## Cross-references
* RHEA: 24451
